anthocyanidin sophoroside metabolism

Organisms with evidence: Ipomoea nil, Ipomoea purpurea
Source: MetaCyc

Reactions in order:
1. UDP-α-D-glucose + cyanidin-3-O-β-D-glucoside => cyanidin 3-O-sophoroside + UDP (EC 2.4.1.-; RXN-8176)
   enzyme: cyanidin 3-O-glucoside 2''-O-glucosyltransferase, gene not recorded (protein anthocyanidin 3-O-glucoside 2''-O-glucosyltransferase)
   enzyme: cyanidin 3-O-glucoside 2''-O-glucosyltransferase [Ipomoea purpurea], encoded by Ip3GGT
   enzyme: cyanidin 3-O-glucoside 2''-O-glucosyltransferase [Ipomoea nil], encoded by Dusky
2. UDP-α-D-glucose + pelargonidin-3-O-β-D-glucoside => pelargonidin 3-O-sophoroside + UDP + H+ (EC 2.4.1.-; RXN-8177)
   enzyme: pelargonidin 3-O-glucoside 2''-O-glucosyltransferase, gene not recorded (protein anthocyanidin 3-O-glucoside 2''-O-glucosyltransferase)
   enzyme: pelargonidin 3-O-glucoside 2''-O-glucosyltransferase [Ipomoea purpurea], encoded by Ip3GGT
   enzyme: pelargonidin 3-O-glucoside 2''-O-glucosyltransferase [Ipomoea nil], encoded by Dusky
3. UDP-α-D-glucose + delphinidin-3-O-β-D-glucoside => delphinidin 3-O-sophoroside + UDP (EC 2.4.1.-; RXN-8178)
   enzyme: delphinidin 3-O-glucoside 2''-O-glucosyltransferase, gene not recorded (protein anthocyanidin 3-O-glucoside 2''-O-glucosyltransferase)
   enzyme: delphinidin 3-O-glucoside 2''-O-glucosyltransferase [Ipomoea nil], encoded by Dusky
   enzyme: delphinidin 3-O-glucoside 2''-O-glucosyltransferase [Ipomoea purpurea], encoded by Ip3GGT

Genes (2): Ip3GGT, Dusky

Identifier: PWY-5286
Pathway class: Anthocyanin Biosynthesis; Metabolic Clusters
Linked pathways: delphinidin-3-O-β-D-glucoside -> anthocyanin biosynthesis (delphinidin 3-O-glucoside)
Expected taxonomic range: Magnoliopsida
Expected taxonomic range: Magnoliopsida
References: PMID 14581624, 1367882, 11308352, 15842621, 12031427, 16045946, 7763602, 7492373, 8722091, 11557083, 15577190, 11421075, 11515552, 10227139

Summary:
General Background

Diverse structures of anthocyanins significantly contribute to flower color, an important floricultural trait in ornamental plants. The 3-O-glucosylated anthocyanins represent the first stable molecules which are further decorated through glycosylation, acylation and methylation involved in fine adjustment and color variation and stabilization [Heller94].

Antocyanidins often occur as sophoroside, i.e. a diglucoside that consists of glucose attached to the 2''-O-position of the 3-O-glucose moiety of anthocyanidins. Such sophoroside, frequently acylated and methylated, are widely found in such plant families as Lamiacea [PMID 11557083], Convolvulaceae [PMID 15577190] [PMID 1367882] [PMID 7763602] [PMID 7492373] [PMID 16045946] and Ranunculacea [PMID 8722091] [PMID 12031427]. The anthocyanidin that confers the bright blue color to Ipomoea nil (a member of the Convolvulacea) is a sophoroside that forms a complex with several caffeoyl residues, known as Heavenly Blue antocyanin (HBA). Reddish-brown flowers of dusky mutants of Ipomoea nil contain Wedding Bells anthocyanin (WBA) representing the most favorite flower hue for Japanese floriculturists [PMID 15842621].

Anthocyanidin sophoroside and their derivatives have been demonstrated to exhibit a strong inhibition of maltase when subjected to an α-glucosidase (AGH) inhibitory assay. Acylation of the anthocyanidin sophoroside increased the inhibitory action substantially [PMID 11308352]. Acylation as a promoting agent has also been shown for the antimutagenicity effect against Salmonella enterica enterica serovar Typhimurium TA 98 caused by anthocyanidin sophoroside [PMID 10227139] [PMID 11515552]. Although anthocyanidin sophoroside and derivatives are induced by UV-B (290-320 nm) and act as protectants UV-A irradiation (320-400 nm) produces a down regulation of those anthocyanins implying complex interactions between UVA and UVB responses that remain to be addressed [PMID 11421075].

About This Pathway

The crucial step in the formation of anthocyanidin sophoroside as precursors for HBA and WBA in Ipomoea is catalyzed by the anthocyanidin 3-O-glucoside 2-O''-glucosyltransferase (3GGT). The enzyme adds glucose to anthocyanidin 3-glucosides at the 2''-O-position of the glucose moiety forming the corresponding sophorosides. Although the enzyme accepts all three major anthocyanidin 3-O-glucoside, anthocyanidin 3,5-diglucoside are not suitable substrates for the 3GGT [PMID 15842621].

The reddish-brown hue of the flowers (WBA) in mutants of Ipomoea is based on pelargonidin- based anthocyanins whereas the blue flower color (HBA) in this plant has been synthesized from cyanidin-based anthocyanins. It has been found that all the mutants are deficient in a gene that encodes flavonoid 3'-hydroxylase (compare leucopelargonidin and leucocyanidin biosynthesis), involved in the earlier steps towards the biosynthesis of anthocyanins [PMID 14581624].
